Siroheme biosynthesis in Escherichia coli O1:K1 / APEC

Class: Porphyrin-containing compound metabolism

Sub-pathway: precorrin-2 from uroporphyrinogen III
Step 1 of 1: Siroheme synthase, gene cysG (Ecok1_33480), UniProt A1AGQ2, EC 2.1.1.107, 1.3.1.76, 4.99.1.4
  uroporphyrinogen III + 2 S-adenosyl-L-methionine = precorrin-2 + 2 S-adenosyl-L-homocysteine + H(+) [RHEA:32459]
  precorrin-2 + NAD(+) = sirohydrochlorin + NADH + 2 H(+) [RHEA:15613]
  siroheme + 2 H(+) = sirohydrochlorin + Fe(2+) [RHEA:24360]
  Evidence for the pathway: by sequence model

Sub-pathway: sirohydrochlorin from precorrin-2
Step 1 of 1: Siroheme synthase, gene cysG (Ecok1_33480), UniProt A1AGQ2, EC 2.1.1.107, 1.3.1.76, 4.99.1.4
  uroporphyrinogen III + 2 S-adenosyl-L-methionine = precorrin-2 + 2 S-adenosyl-L-homocysteine + H(+) [RHEA:32459]
  precorrin-2 + NAD(+) = sirohydrochlorin + NADH + 2 H(+) [RHEA:15613]
  siroheme + 2 H(+) = sirohydrochlorin + Fe(2+) [RHEA:24360]
  Evidence for the pathway: by sequence model

Sub-pathway: siroheme from sirohydrochlorin
Step 1 of 1: Siroheme synthase, gene cysG (Ecok1_33480), UniProt A1AGQ2, EC 2.1.1.107, 1.3.1.76, 4.99.1.4
  uroporphyrinogen III + 2 S-adenosyl-L-methionine = precorrin-2 + 2 S-adenosyl-L-homocysteine + H(+) [RHEA:32459]
  precorrin-2 + NAD(+) = sirohydrochlorin + NADH + 2 H(+) [RHEA:15613]
  siroheme + 2 H(+) = sirohydrochlorin + Fe(2+) [RHEA:24360]
  Evidence for the pathway: by sequence model
